Kinetic measurements of one enzymatic reaction
Escherichia coli: 2',3'-cyclic-nucleotide 3'-phosphodiesterase (EC 3.1.4.37), cca (P06961). Source: The HD domain of the Escherichia coli tRNA nucleotidyltransferase has 2',3'-cyclic phosphodiesterase, 2'-nucleotidase, and phosphatase activities (PMID 15210699).
  - forward direction; rate law Michaelis-Menten; recombinant; pH 7, 37 °C; kcat/Km(2',3'-Cyclic GMP) 1230 M^-1 s^-1, Km(2',3'-Cyclic GMP) 0.0016 ± 0.00022 M, concentration(2',3'-Cyclic GMP) 0.001 to 0.002 M, Vmax 3.933e-05 ± 1.667e-06 mol s^-1 g^-1, kcat 1.97 ± 0.08 s^-1
Saccharomyces cerevisiae: 2',3'-cyclic-nucleotide 3'-phosphodiesterase (EC 3.1.4.37), CPD1 (P53314). Source: tRNA splicing in yeast and wheat germ. A cyclic phosphodiesterase implicated in the metabolism of ADP-ribose 1'',2''-cyclic phosphate (PMID 7929175).
  - forward direction
Triticum aestivum: 2',3'-cyclic-nucleotide 3'-phosphodiesterase (EC 3.1.4.37). Source: Purification and characterization of wheat germ 2',3'-cyclic nucleotide 3'-phosphodiesterase (PMID 3654600).
  - forward direction; tissue germ; rate law Michaelis-Menten; pH 7, 30 °C; Vmax 0.0046 ± 0.0002833 mol s^-1 g^-1, Km(2',3'-Cyclic GMP) 0.0092 ± 0.0007 M, concentration(2',3'-Cyclic GMP) 0.0007 to 0.0125 M
  - forward direction; tissue germ; inhibited by GMP
  - forward direction; tissue germ; inhibited by AMP
Triticum aestivum: 2',3'-cyclic-nucleotide 3'-phosphodiesterase (EC 3.1.4.37), P62809. Source: tRNA splicing in yeast and wheat germ. A cyclic phosphodiesterase implicated in the metabolism of ADP-ribose 1'',2''-cyclic phosphate (PMID 7929175).
  - forward direction; tissue germ; pH 7, 37 °C; Vmax 0.002 mol s^-1 g^-1, Vmax/Km(2',3'-Cyclic GMP) 0.1667 l g^-1 s^-1, Km(2',3'-Cyclic GMP) 0.012 M

Reaction: H2O + 2',3'-Cyclic GMP <-> Guanosine 2'-phosphate (SABIO-RK)